Organism: Mus musculus
Source: MitoCarta3.0 (Rath et al. 2021, PMID:33174596)

Members (25):
- Acad8 (acyl-Coenzyme A dehydrogenase family, member 8): (matrix)
- Acadsb (acyl-Coenzyme A dehydrogenase, short/branched chain): (matrix)
- Acat1 (acetyl-Coenzyme A acetyltransferase 1): (matrix)
- Aldh6a1 (aldehyde dehydrogenase family 6, subfamily A1): (inner membrane)
- Auh (AU RNA binding protein/enoyl-coenzyme A hydratase): (matrix)
- Bcat2 (branched chain aminotransferase 2, mitochondrial): (matrix)
- Bckdha (branched chain ketoacid dehydrogenase E1, alpha polypeptide): (inner membrane)
- Bckdhb (branched chain ketoacid dehydrogenase E1, beta polypeptide): (inner membrane)
- Bckdk (branched chain ketoacid dehydrogenase kinase): (matrix)
- Dbt (dihydrolipoamide branched chain transacylase E2): (matrix)
- Dld (dihydrolipoamide dehydrogenase): (matrix)
- Echs1 (enoyl Coenzyme A hydratase, short chain, 1, mitochondrial): (matrix)
- Etfa (electron transferring flavoprotein, alpha polypeptide): (matrix)
- Etfb (electron transferring flavoprotein, beta polypeptide): (matrix)
- Etfdh (electron transferring flavoprotein, dehydrogenase): (inner membrane)
- Hadha (hydroxyacyl-CoA dehydrogenase trifunctional multienzyme complex subunit alpha): (inner membrane)
- Hibadh (3-hydroxyisobutyrate dehydrogenase): (matrix)
- Hibch (3-hydroxyisobutyryl-Coenzyme A hydrolase): (matrix)
- Hmgcl (3-hydroxy-3-methylglutaryl-Coenzyme A lyase): (matrix)
- Hsd17b10 (hydroxysteroid (17-beta) dehydrogenase 10): (matrix)
- Ivd (isovaleryl coenzyme A dehydrogenase): (matrix)
- Mccc1 (methylcrotonoyl-Coenzyme A carboxylase 1 (alpha)): (matrix)
- Mccc2 (methylcrotonoyl-Coenzyme A carboxylase 2 (beta)): (matrix)
- Ppm1k (protein phosphatase 1K (PP2C domain containing)): (matrix)
- Slc25a44 (solute carrier family 25, member 44): (inner membrane)

Mitochondrial pathway: Branched-chain amino acid metabolism
Parent terms: is a Amino acid metabolism
